mets affect on macrophage differentiation

Organism: Homo sapiens
Source: BioCarta (as imported by the Pathway Interaction Database) etspathway

Outcomes:
- RNA processing: activated by: DP103 (DDX20)
- cell differentiation: activated by: Ets1/Ets2 {active}
- cell differentiation: activated by: AP-1/Ets1/Ets2 {active}
- cell growth: activated by: Ets1/Ets2/E2F-1
- cell growth: inhibited by: METS/DP103/Sin3/HDAC2/5/NCOR2/SMRT/E2F-4/p107/p130

Steps (the source gives no order; links and order are inferred where one step's product is used by another):

Reaction 1: Complex assembly
Inputs: M-CSF (CSF1) [extracellular region] + CSF1R
Outputs: M-CSF/CSF1R
Where:
  M-CSF/CSF1R = complex of CSF1R, M-CSF (CSF1)
Next: step 2

Reaction 2
Inputs: RAS (HRAS) + gtp
Outputs: RAS (HRAS) {active} + guanosine diphosphate
Catalysed by: M-CSF/CSF1R
Next: step 3

Reaction 3
Inputs: Ets1/Ets2
Outputs: Ets1/Ets2 {active}
Compartment: nucleus
Catalysed by: RAS (HRAS) {active}
Where:
  Ets1/Ets2 = complex of ETS-2 (ETS2), ETS-1 (ETS1)
  Ets1/Ets2 {active} = complex of ETS-2 (ETS2), ETS-1 (ETS1)
Next: step 4, step 5, cell differentiation

Reaction 4: Complex assembly
Inputs: AP-1 {active} + Ets1/Ets2 {active}
Outputs: AP-1/Ets1/Ets2 {active}
Compartment: nucleus
Where:
  AP-1 {active} = complex of c-FOS, c-JUN
  AP-1/Ets1/Ets2 {active} = complex of ETS-2 (ETS2), c-JUN, ETS-1 (ETS1), c-FOS
Next: cell differentiation

Reaction 5: Complex assembly
Inputs: E2F-1 (E2F1) + Ets1/Ets2 {active}
Outputs: Ets1/Ets2/E2F-1
Compartment: nucleus
Where:
  Ets1/Ets2/E2F-1 = complex of ETS-2 (ETS2) {active}, E2F-1 (E2F1), ETS-1 (ETS1) {active}
Next: cell growth

Reaction 6: Gene expression
Product: METS (ETV3)
Compartment: nucleus
Next: step 7

Reaction 7: Complex assembly
Inputs: DP103 (DDX20) + NCOR2/SMRT + METS (ETV3) + HDAC2/5 + Sin3
Outputs: METS/DP103/Sin3/HDAC2/5/NCOR2/SMRT
Compartment: nucleus
Where:
  HDAC2/5 = any of HDAC2, HDAC5
  Sin3 = any of Sin3A, Sin3B
  METS/DP103/Sin3/HDAC2/5/NCOR2/SMRT = complex of Sin3, NCOR2/SMRT, HDAC2/5, METS (ETV3), DP103 (DDX20)
Next: step 8

Reaction 8: Complex assembly
Inputs: METS/DP103/Sin3/HDAC2/5/NCOR2/SMRT + E2F-4/p107/p130
Outputs: METS/DP103/Sin3/HDAC2/5/NCOR2/SMRT/E2F-4/p107/p130
Compartment: nucleus
Where:
  E2F-4/p107/p130 = complex of p130 (RBL2), E2F-4 (E2F4), p107 (RBL1)
  METS/DP103/Sin3/HDAC2/5/NCOR2/SMRT/E2F-4/p107/p130 = complex of Sin3, p130 (RBL2), NCOR2/SMRT, E2F-4 (E2F4), HDAC2/5, METS (ETV3), p107 (RBL1), DP103 (DDX20)
Next: cell growth

Genes (18): CSF1, CSF1R, DDX20, E2F1, E2F4, ETS1, ETS2, ETV3, FOS, HDAC2, HDAC5, HRAS, JUN, NCOR2, RBL1, RBL2, SIN3A, SIN3B